Transcriptomics and Metabolomics Reveal Purine and Phenylpropanoid Metabolism Response to Drought Stress in Dendrobium sinense, an Endemic Orchid Species in Hainan Island
Transcriptomics and Metabolomics Reveal Purine and Phenylpropanoid Metabolism Response to Drought Stress in Dendrobium sinense, an Endemic Orchid Species in Hainan Island. Cuili Zhang, et al. Front Genet. 2021;12:692702. PMC8283770, F7

Pathway diagram of major metabolic pathways. This pathway is constructed based on the KEGG pathway. The color denotes the different expression levels. Dark red denotes upregulation in DSB vs. DSC, blue shows that DEGs or metabolites are upregulated in DSA vs. DSB and downregulation in DSB vs. DSC, strong green denotes downregulation in DSA vs. DSB and DSB vs. DSC. Blue denotes downregulation in DSA vs. DSB or DSA vs. DSC or DSB vs. DSC, red denotes upregulation in DSA vs. DSB and DSB vs. DSC, and purple denotes with upregulation in DSA vs. DSC and DSB vs. DSC.
